IFT54 (TNF receptor-associated factor 3 interacting protein 1)
Signalling relations curated in SPIKE. Organism: Homo sapiens.

- Interacts with: DISC1 (Y2H) [PMID 12812986, 17145710]; SMC4 (Y2H) [PMID 17145710]; KANSL1 (Y2H) [PMID 17145710]; TRAF3 [PMID 10791955]; DST (Y2H) [PMID 17145710]; FRMD4A (Y2H) [PMID 17043677, 17145710]; CCDC93 (Y2H) [PMID 17145710]; KIF5A (Y2H) [PMID 17145710]; IFT20 (Y2H) [PMID 17145710]; SNX6 (Y2H) [PMID 17145710]; SPTBN1 (Y2H) [PMID 17043677, 17145710]; WAC (Y2H) [PMID 17145710]; PPP1R13B (Y2H) [PMID 17043677, 17145710]; ABI2 (Y2H) [PMID 17145710]; TAB2 (Y2H) [PMID 17043677, 17145710]; LRRC26 (Y2H) [PMID 17043677]; SNAP91 (Y2H) [PMID 17043677, 17145710]; CDC5L (Y2H) [PMID 17043677, 17145710]; FGFR1OP2 (Y2H) [PMID 17145710]; TRAK1 (Y2H) [PMID 17043677, 17145710]